Pathway figure: Regulation of C
Paper: The Caenorhabditis elegans Germ Line Regulates Distinct Signaling Pathways to Control Lifespan and Innate Immunity. Scott Alper, et al. J Biol Chem. 2010 Jan 15;285(3):1822-1828. PMC2804340, F6
Possible Homo sapiens genes, matched automatically to the figure's text: AIMP2

Caption: A model for the regulation of C. elegans lifespan and innate immunity. A, a schematic demonstrating that daf-2 regulates both nematode lifespan and the innate immune response in a daf-16-dependent manner (based largely on the work in Refs. , , , ). In contrast, as depicted in B, while the germ line acts through daf-16 to control lifespan (, ) under standard nematode growth conditions, the germ line acts independently of daf-16 and in parallel to the p38 MAPK pathway (this work). Under modified nematode growth conditions (depicted with an asterisk), daf-16 does mediate the effect of the germ line on host defense (, ). The p38 MAPK pathway also plays a role in lifespan regulation in wild-type () but not germ line-deficient nematodes; for simplicity, this is not shown in these models.
